Curated chemical-gene interactions, Comparative Toxicogenomics Database
Organism: Mus musculus

The compound results in decreased secretion of protein:
- Il4, Il5 (PMID 32284261)

The compound results in decreased expression of mRNA:
- Il5 (PMID 32284261)

Effects on cell and tissue processes:
- the compound results in decreased eosinophil extravasation, in Lung, Eosinophils (PMID 32284261)

Compound: silidianin (MeSH C015505)
